zinc finger protein GLIS2
KEGG ortholog K09233
Symbol: GLIS2

Diseases:
- Nephronophthisis (H00537)

Functional classification:
- KEGG Orthology (KO) > Brite Hierarchies > Protein families: genetic information processing > Transcription factors
- KEGG Orthology (KO) > Brite Hierarchies > Protein families: signaling and cellular processes > Cilium and associated proteins
- Transcription factors > Eukaryotic type > Zinc finger > Cys2His2 GLI-like
- Cilium and associated proteins > Primary cilia and associated proteins > Nephronophthisis-related proteins

Genes in model organisms:
- Homo sapiens (human): GLIS2
- Mus musculus (house mouse): Glis2
- Drosophila melanogaster (fruit fly): sug
- Rattus norvegicus (rat): Glis2
- Danio rerio (zebrafish): glis2a, glis2b

References:
- Kang HS et al. Gli-similar (Glis) Kruppel-like zinc finger proteins: insights into their physiological functions and critical roles in neonatal diabetes and cystic renal disease. Histol Histopathol 25:1481-96 (2010) doi:10.14670/HH-25.1481
- Zhang F and Jetten AM. Genomic structure of the gene encoding the human GLI-related, Kruppel-like zinc finger protein GLIS2. Gene 280:49-57 (2001) doi:10.1016/S0378-1119(01)00764-8
- Hosking CR et al. The transcriptional repressor Glis2 is a novel binding partner for p120 catenin. Mol Biol Cell 18:1918-27 (2007) doi:10.1091/mbc.E06-10-0941
